MNXR116359: reaction in the MetaNetX namespace

Reaction: 3,4-dihydroxybenzoate + H(+) + chloride = 3-chlorobenzoate-cis-3,4-diol
Mass and charge balanced.

The same reaction in each source database:
- MetaCyc RXN-10424: 3-chlorobenzoate-cis-3,4-diol => protocatechuate + chloride + H+
- ModelSEED rxn45928: 1-carboxy-3-chloro-3,4-dihydroxycyclohexa-1,5-diene = H+ + Cl- + Protocatechuate
